Pathway figure: Complement activation and its effects in periodontitis
Paper: C3-targeted therapy in periodontal disease: moving closer to the clinic. George Hajishengallis, et al. Trends Immunol. ;42(10):856-864. PMC8487962, F1
Text mining of the figure suggests these Homo sapiens genes: MASP1, MASP2, C3, C5

Caption: The complement cascade can be triggered by distinct initiation mechanisms: The classical pathway is initiated by antigen (Ag) – antibody (Ab) complex–mediated activation of the C1 complex. The lectin pathway is activated when complexes of mannose-binding lectin (MBL) and MBL-associated serine proteases (MASPs) bind to microbial surfaces. The alternative pathway can be triggered by a ‘tick-over’ mechanism involving spontaneous hydrolysis of C3, if a regulatory mechanism is absent (as is typically the case with microbial surfaces). The so-called ‘alternative pathway (AP)-amplification loop’ (in which more C3 is cleaved into more C3b which further fuels the loop) amplifies complement activation independently of the initiating mechanism, thereby contributing most of the downstream terminal pathway-mediated effector responses (i.e., C5a, membrane attack complex [MAC]). All three mechanisms of complement activation and amplification converge at C3, which is thus an attractive target of pharmacological interception, e.g., by the cyclic inhibitory peptide AMY-101. If C3 is not blocked, downstream effects include the generation of effectors (C3a and C5a) that promote inflammation and the generation the C5b-C9 MAC with potential antimicrobial but also tissue destructive capacity. Whereas the role of MAC in periodontitis is uncertain, C3a and C5a activate their cognate G-protein-coupled receptors (C3aR and C5aR1), which cross-talk with Toll-like receptors. This cross-talk synergistically activates inflammatory leukocytes, which can directly or indirectly mediate destructive periodontal tissue inflammation and bone loss in periodontitis [, ]. Complement-mediated inflammation also promotes the dysbiosis of the periodontal microbial community [, ]. C3 blockade can prevent these downstream effects and thereby offer broader protection against periodontitis [, ]. TLR, toll-like receptor.
